G6pc2 (MGI:MGI:1277193)
Organism: Mus musculus
Type: Gene Ontology causal activity model

Annotated activities:
- G6pc2 has glucose-6-phosphatase activity [PMID 14722102, PMID 23274894]
Other statements:
- G6pc2 (located in endoplasmic reticulum (part of liver)) [PMID 10787428]
- G6pc2 (located in endoplasmic reticulum membrane) [PMID 10078553]